MNXR194981: aralkylamine N-acetyltransferase

Reaction: acetyl-CoA + alpha-methyltryptamine = N-Acetyl-alpha-methyltryptamine + CoA
Mass and charge balanced.
EC numbers: 2.3.1.87 (aralkylamine N-acetyltransferase)

The same reaction in each source database:
- SABIO-RK 15556: Acetyl-CoA + alpha-Methyltryptamine = Coenzyme A + N-Acetyl-alpha-methyltryptamine
